Candidate Homo sapiens genes, from OCR of the figure and alias matching: IRS1, PDK1, RHEB, TSC2, TSC1, RICTOR, MTOR, MLST8

Caption: The activation of the mechanistic target of rapamycin (mTOR). Growth factor-mediated activation of the phosphatidylinositol 3-kinase (PI3K) pathway leads to the membrane recruitment and activation of phosphoinositide-dependent kinase 1 (PDK1) and Akt, which then phosphorylates and inactivates the tuberous sclerosis complex (TSC1/2), a negative regulator of ras homolog enriched in brain (Rheb), ultimately resulting in the activation of mTOR within complex 1. mTORC1 mediates its downstream effects primarily via the inhibition of eukaryotic translation initiation factor 4E (eIF4E)-binding protein 1 (4E-BP1) and the activation of S6 kinase (S6K).
Paper: Distinct Roles of mTOR Targets S6K1 and S6K2 in Breast Cancer. Savitha Sridharan, et al. Int J Mol Sci. 2020 Feb;21(4):1199. PMC7072743, Figure 2
Pathway figure: Activation of the mechanistic target of rapamycin (mTOR)
